L-arginine biosynthesis in Actinobacillus pleuropneumoniae serotype 7 (strain AP76)

Class: Amino-acid biosynthesis

Regulator: Arginine repressor, gene argR (APP7_1346), UniProt B3H268
  Location: Cytoplasm
  Function: Regulates arginine biosynthesis genes.

Sub-pathway: L-arginine from L-ornithine and carbamoyl phosphate
Step 3 of 3: Argininosuccinate lyase, gene argH (APP7_1238), UniProt B3GY67, EC 4.3.2.1
  2-(N(omega)-L-arginino)succinate = fumarate + L-arginine [RHEA:24020]
  Location: Cytoplasm
  Evidence for the pathway: by sequence model

Sub-pathway: N(2)-acetyl-L-ornithine from L-glutamate
Step 1 of 4: Amino-acid acetyltransferase, gene argA (APP7_0740), UniProt B3GXD3, EC 2.3.1.1
  L-glutamate + acetyl-CoA = N-acetyl-L-glutamate + CoA + H(+) [RHEA:24292]
  Location: Cytoplasm
  Evidence for the pathway: by sequence model
Step 2 of 4: Acetylglutamate kinase, gene argB (APP7_0244), UniProt B3H084, EC 2.7.2.8
  N-acetyl-L-glutamate + ATP = N-acetyl-L-glutamyl 5-phosphate + ADP [RHEA:14629]
  Location: Cytoplasm
  Evidence for the pathway: by sequence model
